Curated chemical-gene interactions, Comparative Toxicogenomics Database
Organism: organism not stated

The compound results in increased secretion of protein:
- FCER2, IL13, IL18, IL1B, IL3, IL33, IL4, IL5, IL9 (PMID 22967010)

The compound results in increased expression of:
- CCL2, CCL3, CCL4, CXCL8 (PMID 19439372)

The compound results in increased activity of protein:
- NLRP3 (PMID 19439372)

Interactions in context:
- [the compound results in increased activity of NLRP3 protein] which results in increased activity of CASP1 protein (PMID 19439372)
- [the compound results in increased activity of NLRP3 protein] which results in increased expression of IL18 (PMID 19439372)
- [the compound results in increased activity of NLRP3 protein] which results in increased expression of IL1B (PMID 19439372)
- [TNF protein co-treated with the compound] results in increased secretion of IL1B protein modified form (PMID 17404311)
- MYD88 protein affects the reaction [[TNF protein co-treated with the compound] results in increased secretion of IL6 protein] (PMID 17404311)
- [TNF protein co-treated with the compound] results in increased secretion of IL6 protein (PMID 17404311)

Compound: Adjuvants, Immunologic (MeSH D000276)
